Phosphatidylethanolamine biosynthesis in Shewanella pealeana (strain ATCC 700345 / ANG-SQ1)

Class: Phospholipid metabolism

Sub-pathway: phosphatidylethanolamine from CDP-diacylglycerol
Step 2 of 2: Phosphatidylserine decarboxylase proenzyme, gene psd (Spea_3549), UniProt A8H8H5, EC 4.1.1.65
  a 1,2-diacyl-sn-glycero-3-phospho-L-serine + H(+) = a 1,2-diacyl-sn-glycero-3-phosphoethanolamine + CO2 [RHEA:20828]
  Cofactors: pyruvate
  Location: Cell membrane; Peripheral membrane protein
  Evidence for the pathway: by sequence model
